Class: enzyme

Ligands:
1. Approved drug: bosutinib (inhibitor, inhibition; pIC50 7.7; human; PMID 25351958)
2. Approved drug: dasatinib (inhibitor, inhibition; pIC50 8.0; human; PMID 25351958)
3. ARN-3236 (inhibitor, inhibition; pIC50 8.2; human; PMID 26590148)
4. GLPG3312 (inhibitor, inhibition, non-selective; pIC50 9.2; human; PMID 38147525)
5. GLPG3970 (inhibitor, inhibition; pIC50 8.0-11.0; human)
6. HG-9-91-01 (inhibitor, inhibition, family selective; pIC50 8.0; human; PMID 23033494)
7. PF-07899895 (inhibitor, inhibition; pIC50 8.7; human)

Target: SIK family kinase 3
Family: QIK subfamily
Genes: human SIK3; mouse Sik3